STX17
Type: protein
Organism: Homo sapiens
Identifier: P56962
Protein name: Syntaxin-17

Curated causal relations that act on it:
- RUBCNL (Protein associated with UVRAG as autophagy enhancer) up-regulates the activity of STX17 by binding.
  Evidence (PMID 30704899; Homo sapiens, HEK-293 cell): Under nutrient-rich conditions, mTORC1 phosphorylates Pacer at serine157 to disrupt the association of Pacer with Stx17 and the HOPS complex and thus abolishes Pacer-mediated autophagosome maturation. These results demonstrate that mTORC1-mediated Pacer phosphorylation at S157 inhibits autophagosome maturation by disrupting the association of Pacer with Stx17 and the HOPS complex
- TBK1 (Serine/threonine-protein kinase TBK1) up-regulates the activity of STX17 by phosphorylation at Ser202 (SQQEKIDsIADHVNS).
  Evidence (PMID 30827897; Homo sapiens, HEK-293 cell; done): Stx17 is phosphorylated by TBK1 whereby phospho-Stx17 controls the formation of the ATG13+FIP200+ mammalian pre-autophagosomal structure (mPAS) in response to induction of autophagy. TBK1 phosphorylates Stx17 at S202.
- ABL1 (Tyrosine-protein kinase ABL1) down-regulates the activity of STX17 by phosphorylation at Tyr157 (SQSLTQIyALPEIPQ).
  Evidence (PMID 23006999; Chlorocebus aethiops, COS-1 cell): C-Abl was identified as one of the kinases, which phosphorylates syntaxin 17.Western blot shows phosphorylation of syntaxin 17 on Tyr-156 by overexpression and activation of c-Abl. A phospho-mimicking mutant (Y156E) of syntaxin 17 showed reduced interaction with COPI vesicles. These results suggest that tyrosine phosphorylation of syntaxin 17 is likely to have a role in regulating syntaxin 17 dependent membrane trafficking in the early secretory pathway.